Complex: FTS-Vps41 complex
Species: Homo sapiens
Database: CORUM
Description: FTS and Hook proteins associate with class B and class C components of the HOPS complex.
Functions: endosomal transport
Cell line: human embryonic kidney 293T cells
Purification: anti tag coimmunoprecipitation
Reference: PMID 18799622

Subunits (2):
- AKTIP (AKT interacting protein): AKT-interacting protein
- VPS41 (VPS41 subunit of HOPS complex): Vacuolar protein sorting-associated protein 41 homolog
